RbtR regulon
Rhodobacter sphaeroides 2.4.1, RegPrecise 3

Biological process: Ribitol utilization
Effector: Ribitol
Regulator family: LacI
Regulator locus tag: RSP_3700
Regulog: RbtR - Rhodobacterales
Regulator type: Transcription factor
Regulation mode: repressor
Size: 6 genes in 2 operons
Method: comparative genomics reconstruction; positions are relative to the first gene's start codon

Regulated operons:
- rbtR. Sites: TGGCGCTATCGATTGCGCAA at -95 (score 5.7); ATGCTCAATCGATGTAGCAT at -73 (score 5.8). Genes: rbtR (RSP_3700): Ribitol utilization transcriptional regulator, LacI family.
- rbtA-rbtB-rbtC-rbtD-rbtK. Sites: ATGCTACATCGATTGAGCAT at -167 (score 5.8); TTGCGCAATCGATAGCGCCA at -145 (score 5.7). Genes: rbtA (RSP_3701): Ribitol ABC transporter, periplasmic binding protein; rbtB (RSP_3702): Ribitol ABC transporter, ATP-binding component; rbtC (RSP_3703): Ribitol ABC transporter, permease protein; rbtD (RSP_3704): Ribitol 2-dehydrogenase (EC 1.1.1.56); rbtK (RSP_3705): Putative D-ribulokinase (EC 2.7.1.47).
